# Proto-oncogene
Organism: Homo sapiens
Source: UniProt keyword, keyword

Members (231):
1. ABL1, AFDN, AFF1, AFF4, AGR2, AKAP13, AKIP1, AKT1, AKT2, ALK, ARAF, ARHGAP26, ARHGEF12, ARHGEF5, ASPSCR1, AURKA, AXL, BCAS3, BCAS4, BCL2, BCL3, BCL6, BCL9, BCR, BMI1, BRAF, BRCC3, BRI3BP, BTG1, CARS1, CBFB, CBL, CCDC6, CCN4, CCND1, CCNL1, CDT1, CMC4, CREB3L2, CRK, CSF1R, CSNK2A3, DCUN1D1, DDIT3, DDX6, DEK, DOCK4, EGFR, ELAC2, ELF4
2. ELL, ENTPD5, EPS15, ERG, ETS1, ETS2, ETV1, ETV6, EVI2A, EVI2B, EWSR1, FAM83A, FAM83B, FAM83D, FCGR2B, FER, FES, FGF3, FGF4, FGF5, FGF6, FGFR2, FGR, FLI1, FLT3, FOS, FOXO1, FOXO3, FOXO4, FRAT1, FSTL3, FUS, FYN, GAS7, GFI1B, GLI1, GMPS, GNAS, HCK, HLF, HMGA2, HOPX, HOXA9, HRAS, IL2, JAK2, JAZF1, JUN, KAT6A, KDSR
3. KIT, KMT2A, KRAS, LCK, LETMD1, LHX4, LMO1, LMO2, LYL1, LYN, MAF, MAFB, MAP3K8, MAS1, MCF2, MCF2L, MDM2, MDS2, MECOM, MERTK, MET, MLLT1, MLLT10, MLLT11, MLLT3, MLLT6, MOS, MRTFA, MTCP1, MXI1, MYB, MYC, MYCN, MYEOV, MYH11, NCKIPSD, NCOA1, NCOA4, NET1, NFKB2, NPM1, NR4A3, NRAS, NSD1, NSD2, NSD3, NTRK1, NUP214, OLIG2, PATZ1
4. PAX3, PAX5, PAX7, PBX1, PCM1, PDGFB, PDGFD, PDGFRA, PDGFRB, PHB1, PICALM, PIK3CA, PIM1, PIM2, PIM3, PLAG1, PML, POU2AF1, PRCC, PRKCA, PRKCI, PTTG1, PTTG2, PTTG3P, RAB8A, RAF1, RARA, RARB, RBM15, REL, RET, RHOA, RNF213, ROS1, RRAS2, RUNX1, RUNX1T1, SEC31A, SET, SH3GL1, SKI, SPECC1, SPI1, SRC, SS18, SSX1, SSX2, STIL, STYK1, SUZ12
5. TAF15, TAL1, TAL2, TBC1D3, TCF3, TCL1A, TCL1B, TCTA, TFE3, TFG, TFPT, TLX1, TNFRSF17, TOP1, TPM3, TPR, TRIM27, TRIM37, USP4, USP6, VAV1, WDR11, WNT1, WNT3, WWTR1, YAP1, YES1, ZBTB16, ZFYVE19, ZNF320, ZNF521